One subsystem of iRM23NL: Genome-scale metabolic model of Rothia mucilaginosa DSM20746 (BioModels MODEL2310240001), a genome-scale metabolic model of Rothia mucilaginosa ATCC 25296: 4 reactions and 4 genes.

1. L-asparaginase, EC 3.5.1.1, 3.5.1.38, 3.5.5.4
   L-Asparagine + H2O -> L-Aspartate + Ammonium  (periplasm)
   Genes: ROTMU0001_RS03840 or WP_044141789.1
   Rhea 21016, 21017; KEGG R00485; MetaNetX MNXR96056

2. Glycine hydroxymethyltransferase, reversible, EC 2.1.2.1
   L-Serine + 5,6,7,8-Tetrahydrofolate <-> Glycine + H2O + 5,10-Methylenetetrahydrofolate  (cytosol)
   Genes: glyA [ROTMU0001_RS07260]
   Rhea 15481, 15482; KEGG R00945; MetaNetX MNXR100142

3. L-asparaginase, EC 3.5.1.1, 3.5.1.38, 3.5.5.4
   L-Asparagine + H2O -> L-Aspartate + Ammonium  (cytosol)
   Genes: ROTMU0001_RS03840 or WP_044141789.1
   Rhea 21016, 21017; KEGG R00485; MetaNetX MNXR96056

4. Asparagine synthetase, EC 6.3.1.1, 6.3.5.4
   L-Aspartate + ATP + Ammonium -> AMP + L-Asparagine + H+ + Diphosphate  (cytosol)
   Genes: ROTMU0001_RS00875
   Rhea 11372, 11373; KEGG R00483; MetaNetX MNXR96060

Subsystem: Cyanoamino acid metabolism